Organism: Homo sapiens

Receptors in cell-cell communication lists:
- CLEC12B (C-type lectin domain family 12 member B): listed by Cellinker (via LIANA), NicheNet v2
- CSF2RB (Cytokine receptor common subunit beta): listed by NicheNet v2
- FLT4 (Vascular endothelial growth factor receptor 3): listed by NicheNet v2
- IGSF21 (Immunoglobulin superfamily member 21): listed by NicheNet v2

Ligand: ILDR2
Protein name: Immunoglobulin-like domain-containing receptor 2